Increase, vascular smooth muscle contraction leads to Increase, hypertension
Key event relationship 1444, AOP-Wiki
Upstream event: Increase, vascular smooth muscle contraction
Downstream event: Increase, hypertension

Part of:
- Network of SSRIs (selective serotonin reuptake inhibitors) (AOP 214)
- SSRI (Selective serotonin reuptake inhibitor) to hypertension (AOP 226)